MNXR199419: reaction in the MetaNetX namespace

Reaction: diphosphate + 6-carboxydemethylmenaquinol-6 = 1,4-dihydroxy-6-naphthoate + all-trans-hexaprenyl diphosphate
Mass and charge balanced.
Compounds:
- diphosphate (MNXM11; chebi:33019), HO7P2, charge -3, SMILES [H]OP(=O)([O-])OP(=O)([O-])[O-]
- 6-carboxydemethylmenaquinol-6 (MNXM1559547; metacycM:CPD-24833), C41H55O4, charge -1, SMILES CC(C)=CCC/C(C)=C/CC/C(C)=C/CC/C(C)=C/CC/C(C)=C/CC/C(C)=C/CC1=C(O)C2=C(C=CC(C(=O)[O-])=C2)C(O)=C1
- 1,4-dihydroxy-6-naphthoate (MNXM6586; chebi:64254), C11H7O4, charge -1, SMILES O=C([O-])C1=CC2=C(O)C=CC(O)=C2C=C1
- all-trans-hexaprenyl diphosphate (MNXM726465; chebi:58179), C30H49O7P2, charge -3, SMILES CC(C)=CCC/C(C)=C/CC/C(C)=C/CC/C(C)=C/CC/C(C)=C/CC/C(C)=C/COP(=O)([O-])OP(=O)([O-])[O-]
EC numbers: 2.5.1.M27

The same reaction in each source database:
- MetaCyc RXN-22599: all-trans-hexaprenyl diphosphate + 1,4-dihydroxy-6-naphthoate => 6-carboxydemethylmenaquinol-6 + diphosphate
